Relations of Homo sapiens IL20RB in Comparative Toxicogenomics Database, through Pathway Commons
Pathway Commons computed the links between genes from records about chemicals. Many just mean that two genes share a chemical or a treatment in the cited papers.

IL20RB has its expression controlled by NOG [PMID 27188386]; TGFB1 [PMID 30165855].
IL20RB is affected by 17beta-estradiol [PMID 30165855]; 5-aza-2'-deoxycytidine [PMID 23300844]; Arsenic Trioxide [PMID 26705709]; CGP 52608 [PMID 28238834]; Copper [PMID 20971185]; Lactic Acid [PMID 30851411]; N(alpha)-methyl-L-tryptophan [PMID 22595364, 31054353]; T-2 toxin [PMID 34581912]; acrolein [PMID 32699268]; acrylamide [PMID 32763439]; aflatoxin [PMID 34561900]; alpha-pinene [PMID 32699268]; aristolochic acid A [PMID 33212167]; belinostat [PMID 26272509, 27188386]; benzo[a]pyrene [PMID 27901495]; butyric acid [PMID 34581912]; chloropicrin [PMID 26352163]; cisplatin [PMID 23300844, 27392435]; copper(II) sulfate [PMID 19549813]; cyclosporin A [PMID 20106945, 27989131]; dexamethasone [PMID 25047013]; dorsomorphin [PMID 27188386]; entinostat [PMID 26272509, 27188386]; hydrogen peroxide [PMID 20044591]; ozone [PMID 32699268].
IL20RB is affected by palbociclib [PMID 22869556]; panobinostat [PMID 26272509, 27188386]; perfluorononanoic acid [PMID 32588087]; propanal [PMID 26079696]; quercetin [PMID 21632981]; simvastatin [PMID 17428261]; sodium arsenite [PMID 28595984, 29301061, 34032870]; trichostatin A [PMID 24935251]; urethane [PMID 28818685]; valproic acid [PMID 24935251, 27188386]; volatile organic compound [PMID 32699268]; vorinostat [PMID 26272509, 27188386].
IL20RB is in a complex with RORA.